GSK3B (glycogen synthase kinase 3 beta)
Signalling relations curated in SPIKE. Organism: Homo sapiens.

Member of: Axin/GSK3  (complex)
Upstream: AXIN1 activates (+) GSK3B by physical interaction [Dajani 2003, PMID 12554650] [Balaraman 2006, PMID 16568235] [Hart 1998, PMID 9601641]
Upstream: LRP6 inhibits (-) the regulation of CTNNB1 by GSK3B by physical interaction, acting on GSK3B [Piao 2008, PMID 19107203]
Upstream: GNAQ inhibits (-) GSK3B by physical interaction [Salmanian 2010, PMID 20399743]
Upstream: DVL inhibits (-) GSK3B by mrna stability [Ciani 2004, PMID 14734535] [Balaraman 2006, PMID 16568235]
Upstream: LRP5 inhibits (-) GSK3B by physical interaction [Del Valle-Perez 2011, PMID 21606194]
Upstream: LRP6 inhibits (-) GSK3B by physical interaction [Del Valle-Perez 2011, PMID 21606194]
Upstream: LRP5/6 inhibits (-) GSK3B by physical interaction [Del Valle-Perez 2011, PMID 21606194]
Upstream: FRAT inhibits (-) GSK3B by physical interaction [Bax 2001, PMID 11738041]
Upstream: FRAT1 inhibits (-) GSK3B by physical interaction [Hagen 2006, PMID 16982607] [Wang 2008, PMID 18498136]
Upstream: FRAT2 inhibits (-) GSK3B by physical interaction [Bax 2001, PMID 11738041] [Saitoh 2001, PMID 11237732]
Upstream: AXIN1 activates (+) the regulation of CTNNB1 by GSK3B by mrna stability, acting on GSK3B [Nakamura 1998, PMID 9734785]
Upstream: SUFU activates (+) the regulation of GLI3 by GSK3B by physical interaction, acting on GSK3B [Kise 2009, PMID 19622347]
Upstream: Axin/GSK3  activates (+) GSK3B by physical interaction [Balaraman 2006, PMID 16568235]
Upstream: AKT1 inhibits (-) GSK3B by phosphorylation [Bongers 2007, PMID 17623045] [Nair 2008, PMID 18387957] [Fukumoto 2001, PMID 11278246]
Downstream: GSK3B activates (+) RCAN1 by phosphorylation [Vega 2002, PMID 12063245] [Genesca 2003, PMID 12809556]
Downstream: GSK3B inhibits (-) RCAN1 by phosphorylation [Abbasi 2006, PMID 16415348]
Downstream: GSK3B inhibits (-) GYS1 by phosphorylation [Doble 2003, PMID 12615961]
Downstream: GSK3B activates (+) Cyclin D1:Cdk4  by phosphorylation, acting on CCND1. PMID: 12459251 PMID: 10385618 ref REACTOME) PMID: 16732330 Generated from Curie catalysis re186_c_s419 and reaction () [Benzeno 2006, PMID 16732330] [Diehl 1998, PMID 9832503] [Calzone 2008, PMID 18319725] [Coqueret 2002, PMID 12459251]
Downstream: GSK3B inhibits (-) MYC by phosphorylation [Albihn 2010, PMID 20399964]
Downstream: GSK3B activates (+) CycE-Cdk2, acting on CCNE1. Cyclin E phosphorylation by CDK2 at Thr-380.PMID: 8861947Autophosphorylation of the complex cyclinE/CDK2 at Thr-380 and Thr-62. Phosphorylation at Thr-380 also by GSK-3B.Two other sites of regulation: Ser-372 et Ser-384PMID: 16131838 Generated from Curie catalysis re248_c_s419 and reaction (re248) [Calzone 2008, PMID 18319725] [Minella 2005, PMID 16131838] [Won 1996, PMID 8861947]
Downstream: GSK3B activates (+) MDM2 by phosphorylation [Boehme 2008, PMID 18505846]
Downstream: GSK3B inhibits (-) AP-1_I by mrna stability, acting on FOSL1 [Saraiva 2010, PMID 20154735]
Downstream: GSK3B regulates (effect not stated) CTNNB1 by phosphorylation. Extracted automatically from Kegg XML filespath:hsa04310 [Nair 2008, PMID 18387957]
Downstream: GSK3B activates (+) MAP3K1 by physical interaction [Kim 2003, PMID 12584189]
Downstream: GSK3B inhibits (-) NOTCH2 by phosphorylation [Espinosa 2003, PMID 12794074]
Downstream: GSK3B activates (+) APC by phosphorylation [Ikeda 2000, PMID 10698523]
Downstream: GSK3B activates (+) GLI3 by phosphorylation [Kise 2009, PMID 19622347]
Downstream: GSK3B inhibits (-) CCND1 by phosphorylation [Diehl 1998, PMID 9832503]
Downstream: GSK3B inhibits (-) HSF1 by phosphorylation [Balaraman 2006, PMID 16568235]
Downstream: GSK3B inhibits (-) CREB1 by transcription regulation [Balaraman 2006, PMID 16568235]
Downstream: GSK3B inhibits (-) DPYSL2 by phosphorylation [Balaraman 2006, PMID 16568235]
Downstream: GSK3B inhibits (-) MAPT by phosphorylation [Balaraman 2006, PMID 16568235]
Downstream: GSK3B inhibits (-) CCNE1 by phosphorylation [Welcker 2003, PMID 14536078]
Downstream: GSK3B activates (+) CYCS by indirect. GSK3B is activated and phosphorylates VDAC. By the phosphrylation  VDAC can assume a configuration that promotes the release of
cytochrome c [Pastorino 2005, PMID 16288047] [Koh 2004, PMID 15288510]
Downstream: GSK3B inhibits (-) VDAC1 by phosphorylation [Pastorino 2005, PMID 16288047]
Downstream: GSK3B inhibits (-) CTNNB1 by phosphorylation [Nair 2008, PMID 18387957]
Downstream: GSK3B activates (+) CEBPA by phosphorylation [Zeng 2010, PMID 21038412]
Interacts with: FRAT2 (IP) [PMID 11738041]; DHX36 (Y2H) [PMID 17145710, 17353931]; PDGFRA (Y2H) [PMID 17145710]; PCM1 [PMID 17139249]; YBX1 [PMID 16198352]; NOTCH1 (IP) [PMID 16713569]; NOTCH2 [PMID 12794074]; MYCN (Y2H) [PMID 17145710]; NIN (Y2H) [PMID 17139249, 17145710]; SGK3 (IP) [PMID 16189514]; SF3B1 (Y2H) [PMID 17145710, 17353931]; SNRNP70 (Y2H) [PMID 17145710, 17353931]; SNAI1 (IP) [PMID 16189514]; SMN1 (Y2H) [PMID 17145710]; SMN2 (IP) [PMID 17353931]; SMARCA2 (Y2H) [PMID 17145710]; TUBG1 [PMID 17139249]; DDX5 (Y2H) [PMID 17145710]; AKT2 (Y2H) [PMID 17145710]; TP53 (IP) [PMID 14744935, 16713569]; ELP1 (Y2H) [PMID 17145710]; ACLY (Y2H) [PMID 17145710, 17353931]; BICD1 (Y2H) [PMID 17139249]; GSKIP (Y2H) [PMID 17145710, 17353931]; EWSR1 (Y2H) [PMID 17145710, 17353931]
Interacts with: AXIN1 (IP) [PMID 16568235, 17318191]; QPCTL (Y2H) [PMID 17145710]; IGF2BP1 (Y2H) [PMID 17145710, 17353931]; XPO6 (Y2H) [PMID 17145710, 17353931]; STRAP (Y2H) [PMID 17145710, 17353931]; RPF2 (Y2H) [PMID 17145710, 17353931]; AKT1 (Y2H) [PMID 11035810, 17145710]; MAPT [PMID 17078951]; SMYD2 (Y2H) [PMID 17145710, 17353931]; GEMIN4 (Y2H) [PMID 17145710, 17353931]; HSD17B4 (Y2H) [PMID 17145710]; ILK (IP) [PMID 16189514]; DNM1L (IP) [PMID 16189514]; POLR2B (Y2H) [PMID 17145710]; PTK2 (IP) [PMID 16189514]; RGS22 (Y2H) [PMID 17145710]; PSEN1 (IP) [PMID 16814287]; MAP2K5 (Y2H) [PMID 17145710]; PRKCB (IP) [PMID 16189514]; PTPN1 (IP) [PMID 7514173, 16189514]; YBX3 [PMID 16198352]; SF3A1 (Y2H) [PMID 17145710]; CTNNB1 (IP) [PMID 17318191]; FUS (Y2H) [PMID 17145710]; DDX20 (Y2H) [PMID 17145710, 17353931]
Interacts with: FRAT1 [PMID 10428961, 16982607]; H1-6 (Y2H) [PMID 17145710]; GYS1 (Y2H) [PMID 17145710]